Pathway: S-adenosyl-L-methionine biosynthesis
Organism: Salmonella schwarzengrund (strain CVM19633)

Class: Amino-acid biosynthesis

Sub-pathway: S-adenosyl-L-methionine from L-methionine
Step 1 of 1: S-adenosylmethionine synthase, gene metK (SeSA_A3263), UniProt B4TV58, EC 2.5.1.6
  L-methionine + ATP + H2O = S-adenosyl-L-methionine + phosphate + diphosphate [RHEA:21080]
  Cofactors: Mg(2+), K(+)
  Location: Cytoplasm
  Function: Catalyzes the formation of S-adenosylmethionine (AdoMet) from methionine and ATP. The overall synthetic reaction is composed of two sequential steps, AdoMet formation and the subsequent tripolyphosphate hydrolysis which occurs prior to release of AdoMet from the enzyme.
  Evidence for the pathway: by sequence model
